Organism: Homo sapiens

Ligands in cell-cell communication lists:
Arachidonic acid: listed by MetaLinksDB; metabolite activation; score 907
Eicosapentaenoic acid: listed by MetaLinksDB; metabolite activation; score 900
Linoleic acid: listed by MetaLinksDB; metabolite activation; score 932
Linolenelaidic acid: listed by MetaLinksDB; metabolite activation; score 908
Palmitic acid: listed by MetaLinksDB; metabolite activation; score 940
alpha-Linolenic acid: listed by MetaLinksDB; metabolite activation; score 908

Receptor: SLC27A1
Protein name: Long-chain fatty acid transport protein 1